A human gene variant entry

## Variations
* mutations; OmimVar: 602354

## Networks
* TCR/BCR signaling (nt06537)

## Diseases
* Disorders of adaptive immunity (H02526)

This variant is LAT mutation.
KEGG variant 27040v1, Homo sapiens
Type: Loss of function
Gene: LAT  linker for activation of T cells

## References
* Latour S. Inherited immunodeficiencies associated with proximal and distal defects in T cell receptor signaling and co-signaling. Biomed J 45:321-333 (2022) PMID:35091087
* Keller B et al. Early onset combined immunodeficiency and autoimmunity in patients with loss-of-function mutation in LAT. J Exp Med 213:1185-99 (2016) PMID:27242165
